Klra15 (MGI:MGI:1351665)
Organism: Mus musculus
Type: Gene Ontology causal activity model

Other statements:
- Klra15 (located in plasma membrane) [author statement supported by traceable reference: PMID 11290784]